fgf21 (ZFIN:ZDB-GENE-060623-2)
Organism: Danio rerio
Type: Gene Ontology causal activity model

Annotated activities:
- fgf21 acts causally upstream of or within myeloid cell differentiation [mutant phenotype: PMID 16612391]
- fgf21 acts causally upstream of or within not lymphocyte differentiation [mutant phenotype: PMID 16612391]
- fgf21 acts causally upstream of or within erythrocyte differentiation [mutant phenotype: PMID 23183322]